MNXR182449: taxiphyllin beta-glucosidase

Reaction: beta-D-glucose + 4-hydroxybenzaldehyde + hydrogen cyanide = taxiphyllin + H2O
Mass and charge balanced.
Compounds:
- beta-D-glucose (MNXM1364060; chebi:15903), C6H12O6, charge 0, SMILES OC[C@H]1O[C@@H](O)[C@H](O)[C@@H](O)[C@@H]1O
- 4-hydroxybenzaldehyde (MNXM577; chebi:17597), C7H6O2, charge 0, SMILES O=CC1=CC=C(O)C=C1
- hydrogen cyanide (MNXM727657; chebi:18407), CHN, charge 0, SMILES [H]C#N
- taxiphyllin (MNXM735838; chebi:16267), C14H17NO7, charge 0, SMILES N#C[C@H](O[C@@H]1O[C@H](CO)[C@@H](O)[C@H](O)[C@H]1O)C1=CC=C(O)C=C1
- H2O (WATER; mnx:WATER), H2O, charge 0, SMILES [H]O[H]
EC numbers: 3.2.1.21 (beta-glucosidase)

The same reaction in each source database:
- ModelSEED rxn37735 (taxiphyllin beta-glucosidase; RXN-13600.r): H2O + Taxiphyllin = HCN + beta-D-Glucose + p-Hydroxybenzaldehyde
- ModelSEED rxn39034 (taxiphyllin beta-glucosidase; RXN-13600.c): H2O + Taxiphyllin = HCN + beta-D-Glucose + p-Hydroxybenzaldehyde
